One subsystem of yeast-GEM, a genome-scale metabolic model of Saccharomyces cerevisiae S288C, version 9.1.1: 2 reactions and 2 genes.

1. superoxide:superoxide oxidoreductase, EC 1.15.1.1
   2 H+ + 2 superoxide → hydrogen peroxide + oxygen  (mitochondrion)
   Genes: SOD2
   Note: added after new annotation (PR #142) | rxnDirection curated (PR #227)

2. superoxide:superoxide oxidoreductase, EC 1.15.1.1
   2 H+ + 2 superoxide → hydrogen peroxide + oxygen  (cytoplasm)
   Genes: SOD1
   Note: added after new annotation (PR #142) | rxnDirection curated (PR #227)

Genes: SOD2, SOD1

Subsystem: Superoxide metabolism